Reaction: AH2 + hydroxylamine = A + NH4(+) + H2O
Not balanced or not checked.
Compounds:
- AH2 (MNXM1102421; seedM:cpd11610)
- hydroxylamine (MNXM730229; chebi:15429), H3NO, charge 0, SMILES [H]ON([H])[H]
- A (MNXM35; chebi:13193), H4*, charge 0, SMILES [H][*]([H])([H])[H]
- NH4(+) (MNXM729302; chebi:28938), H4N, charge 1, SMILES [H][N+]([H])([H])[H]
- H2O (WATER; mnx:WATER), H2O, charge 0, SMILES [H]O[H]

The same reaction in each source database:
- ModelSEED: H2O + NH3 + A = Hydroxylamine + AH2

Names: ammonia:acceptor oxidoreductase; Ammonia:(acceptor) oxidoreductase; R00284; hydroxylamine reductase
EC numbers: 1.7.99.1 (hydroxylamine reductase)
Source identifiers: ModelSEED rxn05799
MetaNetX MNXR189449
